EC 1.3.1.123: 7-epi-iridoid synthase

Class: Oxidoreductases (EC 1.-.-.-) > Acting on the CH-CH group of donors (EC 1.3.-.-) > With NAD(+) or NADP(+) as acceptor (EC 1.3.1.-)
Reaction catalysed:
- (R)-8-oxocitronellyl enol + NADP(+) = (6E)-8-oxogeranial + NADPH + H(+)
Rhea reactions: (R)-8-oxocitronellyl enol + NADP(+) = (6E)-8-oxogeranial + NADPH + H(+) (RHEA:61432)
Comments:
- The enzyme, characterized from the plant Antirrhinum majus (snapdragon), is involved in biosynthesis of 7-epi-iridoids such as antirrhinoside.
- The enzyme catalyzes the stereospecific reduction of 8-oxogeranial, forming an unstable product that in the absence of additional cylases undergoes spontaneous cyclization to (-)-cis,trans-nepetalactol. cf. EC 1.3.1.122.

Swiss-Prot proteins (1 in 1 organisms):
- Antirrhinum majus (Garden snapdragon): ISY (A0A221J5P3)
